Olfactory receptors-F52
Signalling relations curated in SPIKE. Organism: Homo sapiens.
Mass Import

Family with members: OR52B6, OR52D1, OR52B2, OR52W1, OR52L1, OR52E2, OR52A1, OR52J3, OR52N2, OR52N5, OR52N4, OR52H1, OR52E6, OR52E8, OR52E4, OR52N1, OR52R1, OR52M1, OR52K2, OR52I2, OR52B4, OR52A5, OR52I1, OR52K1, OR52A4P